Khk (MGI:MGI:1096353)
Organism: Mus musculus
Type: Gene Ontology causal activity model

Annotated activities:
- Khk has ketohexokinase activity; occurs in liver [direct assay: PMID 20841500]
- Khk has ketohexokinase activity [sequence orthology: GO_REF:0000008]
- Khk acts causally upstream of or within glycolytic process [curator inference: PMID 20841500]
- Khk acts causally upstream of or within fructose catabolic process (occurs in liver) [curator inference: PMID 15652177]
- Khk acts causally upstream of or within glycolytic process (occurs in liver) [curator inference: PMID 15652177]
- Khk acts causally upstream of or within fructose catabolic process [curator inference: PMID 20841500]
- Khk acts causally upstream of or within regulation of glycogen biosynthetic process [mutant phenotype: PMID 22371574]
- Khk acts causally upstream of or within fructose metabolic process [mutant phenotype: PMID 22371574]
Other statements:
- Khk (located in cytoplasm (part of islets of Langerhans)) [direct assay: PMID 19365088]
- Khk (located in cytoplasm (part of liver)) [direct assay: PMID 19365088]
- Khk (located in cytoplasm (part of liver)) [direct assay: PMID 20841500]
- Khk (located in cytoplasm (part of renal proximal tubule)) [direct assay: PMID 19365088]
- Khk (located in cytoplasm (part of renal proximal tubule)) [direct assay: PMID 20841500]
- Khk (located in nucleus (part of islets of Langerhans)) [direct assay: PMID 19365088]
- Khk (located in nucleus (part of liver)) [direct assay: PMID 19365088]
- Khk (located in nucleus (part of liver)) [direct assay: PMID 20841500]
- Khk (located in nucleus (part of renal proximal tubule)) [direct assay: PMID 19365088]
- Khk (located in nucleus (part of renal proximal tubule)) [direct assay: PMID 20841500]